pyrimethanil
Rattus norvegicus, Comparative Toxicogenomics Database, MeSH C108337

Pyrimethanil results in increased activity of protein:
- Esr1 (PMID 33352482)
